Malonyl-CoA biosynthesis in Photobacterium profundum (strain SS9)

Class: Lipid metabolism

Sub-pathway: malonyl-CoA from acetyl-CoA
Step 1 of 1: Acetyl-coenzyme A carboxylase carboxyl transferase subunit alpha, gene accA (PBPRA2952), UniProt Q6LN40, EC 2.1.3.15
  N(6)-carboxybiotinyl-L-lysyl-[protein] + acetyl-CoA = N(6)-biotinyl-L-lysyl-[protein] + malonyl-CoA [RHEA:54728]
  Location: Cytoplasm
  Function: Component of the acetyl coenzyme A carboxylase (ACC) complex. First, biotin carboxylase catalyzes the carboxylation of biotin on its carrier protein (BCCP) and then the CO(2) group is transferred by the carboxyltransferase to acetyl-CoA to form malonyl-CoA.
  Evidence for the pathway: by sequence model
Step 1 of 1: Acetyl-coenzyme A carboxylase carboxyl transferase subunit beta, gene accD (PBPRA2652), UniProt Q6LNU6, EC 2.1.3.15
  N(6)-carboxybiotinyl-L-lysyl-[protein] + acetyl-CoA = N(6)-biotinyl-L-lysyl-[protein] + malonyl-CoA [RHEA:54728]
  Cofactors: Zn(2+)
  Location: Cytoplasm
  Function: Component of the acetyl coenzyme A carboxylase (ACC) complex. Biotin carboxylase (BC) catalyzes the carboxylation of biotin on its carrier protein (BCCP) and then the CO(2) group is transferred by the transcarboxylase to acetyl-CoA to form malonyl-CoA.
  Evidence for the pathway: by sequence model
